TM7SF2 (Delta(14)-sterol reductase TM7SF2, Q8WMV1), Bos taurus

Lipid metabolism enzyme curated in SwissLipids (SLP:000001238). Curated reactions: 1.

1. 5alpha-cholest-8,14-dien-3beta-ol + NADPH + H+ => NADP+ + 5alpha-cholest-8-en-3beta-ol (RHEA:46457)